Possible Homo sapiens genes, matched automatically to the figure's text: EGR2, HMGB1, TLR4, PF4, TLR2, TREM1, CD14, ENG, OSCAR, CD40, SELPLG, TH, PTGS2, TNF, CD40LG, CS, RET, TXN, FEV, ADIPOQ, RHO

Caption: Comparison of significant canonical pathways and upstream regulators in monocytes infected or non-infected with Mtb UT127 and UT205 isolates. Top enriched (A) pathways and (B) upstream regulators in MoTB and MoCT infected with M. tuberculosis. (C) Inhibition of TREM1 signaling pathway by MoTB in response to M. tuberculosis infection. Pathways are ranked according to the enrichment score (Fisher's exact test P ≤ 0.05), and the Z-score that predicts activation (≥2) or repression (≤ 2).
Paper: Infection of Monocytes From Tuberculosis Patients With Two Virulent Clinical Isolates of Mycobacterium tuberculosis Induces Alterations in Myeloid Effector Functions. Lelia Lavalett, et al. Front Cell Infect Microbiol. 2020;10:163. PMC7190864, F4
Pathway figure: Comparison of significant canonical pathways and upstream regulators in monocytes infected or non-infected with Mtb UT127 and UT205 isolates
